Reaction: n-Capronaldoxime <-> H2O + n-Caprononitrile (SABIO-RK)

Rhodococcus globerulus: Ammonia-lyases (EC 4.3.1), oxd (Q76EV4). Source: A gene cluster responsible for alkylaldoxime metabolism coexisting with nitrile hydratase and amidase in Rhodococcus globerulus A-4 (PMID 14556637).
  n-Capronaldoxime => n-Caprononitrile + H2O; recombinant; pH 7, 30 °C; Km(n-Capronaldoxime) 0.00294 M, Vmax 2.767e-05 katal g^-1, Vmax/Km(n-Capronaldoxime) 0.009417 katal M^-1 g^-1, concentration(n-Capronaldoxime) 0.005 M